Curated chemical-gene interactions, Comparative Toxicogenomics Database
Organism: Mus musculus

The compound results in increased activity of protein:
- Xdh (PMID 3677084)

Compound: ethylphenylpropiolate (MeSH C015202)
